phorbol-12,13-diacetate
Rattus norvegicus, Comparative Toxicogenomics Database, MeSH C008874

Effects on cell and tissue processes:
- Morphine inhibits the reaction [phorbol-12,13-diacetate results in increased excitatory postsynaptic potential], in Nucleus Accumbens, Neurons (PMID 10516325)
- phorbol-12,13-diacetate results in increased excitatory postsynaptic potential, in Nucleus Accumbens, Neurons (PMID 10516325)
